Organism: Homo sapiens
Source: miRTarBase
Content: experimentally tested microRNA to target interactions; genes are those of the organism named

Weak evidence from HITS-CLIP, PMID 19536157 (11):
LGR4 ZNF391 UBL4A ATP13A4 SRGAP1 SERP1 CSGALNACT1 DNAJC11 TOM1 PSG4 DGKI

Weak evidence from HITS-CLIP, PMID 23313552 (2):
ATP2A2, CTNNBIP1

Weak evidence from HITS-CLIP, PMID 23824327 (16):
- TRPM6 (transient receptor potential cation channel subfamily M member 6)
- LMBR1L (limb development membrane protein 1 like)
- EHD3 (EH domain containing 3)
- SLC71A1 (solute carrier family 71 member 1)
- RALY (RALY heterogeneous nuclear ribonucleoprotein)
- PELI3 (pellino E3 ubiquitin protein ligase family member 3)
- VMA22 (vacuolar ATPase assembly factor VMA22)
- FBXO36 (F-box protein 36)
- MGLL (monoglyceride lipase)
- FSD1L (fibronectin type III and SPRY domain containing 1 like)
- ZNF225 (zinc finger protein 225)
- MACROD2 (mono-ADP ribosylhydrolase 2)
- KNL1 (kinetochore scaffold 1)
- PSMB2 (proteasome 20S subunit beta 2)
- GJD2 (gap junction protein delta 2)
- R3HDM2 (R3H domain containing 2)

Weak evidence from HITS-CLIP, PMID 27418678 (1):
RAB3IP

Weak evidence from HITS-CLIP, PMID 28735896 (3):
- CYP46A1 (cytochrome P450 family 46 subfamily A member 1)
- GPER1 (G protein-coupled estrogen receptor 1)
- MARVELD1 (MARVEL domain containing 1)

Weak evidence from PAR-CLIP, PMID 20371350 (8):
CACNG7, FOXO3, PRP4K, LIN7C, PTBP1, SLC7A1, ZNF207, GRWD1

Weak evidence from PAR-CLIP, PMID 21572407 (2):
- WIPI2 (WD repeat domain, phosphoinositide interacting 2)
- ZNF224 (zinc finger protein 224)

Weak evidence from PAR-CLIP, PMID 22012620 (8):
- FANCA (FA complementation group A)
- HEPH (hephaestin)
- MAOB (monoamine oxidase B)
- MPZL3 (myelin protein zero like 3)
- NKIRAS2 (NFKB inhibitor interacting Ras like 2)
- POLD3 (DNA polymerase delta 3, accessory subunit)
- SOD2 (superoxide dismutase 2)
- TARS1 (threonyl-tRNA synthetase 1)

Weak evidence from PAR-CLIP, PMID 22100165 (16):
HOXD9, OR2D2, RNF20, TEX35, ZC3H12C, SEPTIN3, SMIM19, SYT11, ZNF510, RORA, PPP1R15B, RHCG, RP1L1, ANKRD26, TAF8, ELP6

Weak evidence from PAR-CLIP, PMID 22291592 (6):
COL9A2, GPR180, RPL35A, BTG1, KCNIP2, NCBP3

Weak evidence from PAR-CLIP, PMID 23446348 (3):
ARPP19, NUP50, SCUBE1

Weak evidence from PAR-CLIP, PMID 23592263 (16):
- NKD2 (NKD inhibitor of Wnt signaling pathway 2)
- TRIP10 (thyroid hormone receptor interactor 10)
- COLGALT1 (collagen beta(1-O)galactosyltransferase 1)
- SHOC2 (SHOC2 leucine rich repeat scaffold protein)
- DDX39B (DExD-box helicase 39B)
- TAGLN2 (transgelin 2)
- SACK1H (scaffolding CK1 anchoring protein H)
- MPRIP (myosin phosphatase Rho interacting protein)
- MKNK2 (MAPK interacting serine/threonine kinase 2)
- NEDD4L (NEDD4 like E3 ubiquitin protein ligase)
- YPEL2 (yippee like 2)
- RIMOC1 (RAB7A interacting MON1-CCZ1 complex subunit 1)
- CD4 (CD4 molecule)
- SFMBT2 (Scm like with four mbt domains 2)
- ZNF426 (zinc finger protein 426)
- GARIN3 (golgi associated RAB2 interactor family member 3)

Weak evidence from PAR-CLIP, PMID 23708386 (3):
ANKRD24, SIK2, TMEM167A

Weak evidence from PAR-CLIP, PMID 26701625 (11):
- ARHGAP29 (Rho GTPase activating protein 29)
- BCAP31 (B cell receptor associated protein 31)
- CHERP (calcium homeostasis endoplasmic reticulum protein)
- COL1A1 (collagen type I alpha 1 chain)
- GATA2 (GATA binding protein 2)
- H2AX (H2A.X variant histone)
- HNRNPA2B1 (heterogeneous nuclear ribonucleoprotein A2/B1)
- ISY1-RAB43 (ISY1-RAB43 readthrough)
- PPP1R18 (protein phosphatase 1 regulatory subunit 18)
- RAB43 (RAB43, member RAS oncogene family)
- TMEM201 (transmembrane protein 201)

Weak evidence from PAR-CLIP, PMID 27292025 (5):
- TPM3 (tropomyosin 3)
- RASSF9 (Ras association domain family member 9)
- COTL1 (coactosin like F-actin binding protein 1)
- PRPS1 (phosphoribosyl pyrophosphate synthetase 1)
- DENND2C (DENN domain containing 2C)

microRNA: hsa-miR-4786-3p
